A KEGG ortholog group

## Pathways
Platinum drug resistance (map01524)
MAPK signaling pathway (map04010)
Ras signaling pathway (map04014)
Cytokine-cytokine receptor interaction (map04060)
FoxO signaling pathway (map04068)
PI3K-Akt signaling pathway (map04151)
Apoptosis (map04210)
Necroptosis (map04217)
Natural killer cell mediated cytotoxicity (map04650)
Neurotrophin signaling pathway (map04722)
Non-alcoholic fatty liver disease (map04932)
Alcoholic liver disease (map04936)
Type I diabetes mellitus (map04940)
Pathways of neurodegeneration - multiple diseases (map05022)
Pathogenic Escherichia coli infection (map05130)
Chagas disease (map05142)
African trypanosomiasis (map05143)
Hepatitis C (map05160)
Hepatitis B (map05161)
Measles (map05162)
Human cytomegalovirus infection (map05163)
Influenza A (map05164)
Human papillomavirus infection (map05165)
Herpes simplex virus 1 infection (map05168)
Human immunodeficiency virus 1 infection (map05170)
Pathways in cancer (map05200)
Proteoglycans in cancer (map05205)
Autoimmune thyroid disease (map05320)
Allograft rejection (map05330)
Graft-versus-host disease (map05332)
Lipid and atherosclerosis (map05417)

## Diseases
Autoimmune lymphoproliferative syndromes (H00108)

## Functional classification
KEGG Orthology (KO) > Brite Hierarchies > Protein families: signaling and cellular processes > Exosome
KEGG Orthology (KO) > Brite Hierarchies > Protein families: signaling and cellular processes > Cytokines and neuropeptides
KEGG Orthology (KO) > Brite Hierarchies > Protein families: signaling and cellular processes > CD molecules
Exosome > Exosomal proteins > Exosomal proteins of colorectal cancer cells
Cytokines and neuropeptides > Cytokines > Tumor necrosis fators
CD molecules > Proteins

The ortholog described above: tumor necrosis factor ligand superfamily member 6
KEGG ortholog K04389
Symbol: TNFSF6, FASL, CD178

## Genes in model organisms
Homo sapiens (human): FASLG
Mus musculus (house mouse): Fasl
Rattus norvegicus (rat): Faslg
Danio rerio (zebrafish): faslg

## Cross-references
GO: 0005164

## References
Alderson MR et al. Fas ligand mediates activation-induced cell death in human T lymphocytes. J Exp Med 181:71-7 (1995) PMID:7528780
Kirkin V et al. The Fas ligand intracellular domain is released by ADAM10 and SPPL2a cleavage in T-cells. Cell Death Differ 14:1678-87 (2007) doi:10.1038/sj.cdd.4402175
Takahashi T et al. Human Fas ligand: gene structure, chromosomal location and species specificity. Int Immunol 6:1567-74 (1994) PMID:7826947
